YPL277C (SGD:S000006198)
Organism: Saccharomyces cerevisiae S288C
Type: Gene Ontology causal activity model

Annotated activities:
- YPL277C has no recorded biological process [no data found: GO_REF:0000015]
- YPL277C has no recorded molecular function [no data found: GO_REF:0000015]
Other statements:
- YPL277C (located in membrane) [direct assay: PMID 11935221]